Protein: KCNQ1 (potassium voltage-gated channel subfamily Q member 1)
Species: Homo sapiens
Database: PhosphoSitePlus regulatory sites
Protein type: Channel, potassium; Membrane protein, integral; Membrane protein, multi-pass
UniProt: P51787

Modified sites with a known effect (11):
- S27 phosphorylation: LPGARRGsAGLAKKC | function: activity, induced; molecular association, regulation; protein conformation | protein binding: KCNE1 (induced) | note: cAMP-mediated upregulation of channel IKS K+ current | PMID 12835205; 22095730; 25037568
- S95 phosphorylation: DPRVSIYsTRRPVLA | function: activity, inhibited | note: mediate the inhibition of Ang II on the current | PMID 29452158
- T96 phosphorylation: PRVSIYStRRPVLAR | function: activity, inhibited | note: mediate the inhibition of Ang II on the current | PMID 29452158
- S409 phosphorylation: SHTLLSPsPKPKKSV | function: activity, induced | PMID 12879210
- K424 sumoylation: VVKKKKFkLDKDNGV | function: sumoylation | note: A SUMO shifts the half-maximal activation voltage and  produces a maximal+34-mV shift. | PMID 28743749
- S464 phosphorylation: SVDGYDSsVRKSPTL | function: activity, induced | PMID 12879210
- S468 phosphorylation: YDSSVRKsPTLLEVS | function: activity, induced | PMID 12835205
- T470 phosphorylation: SSVRKSPtLLEVSMP | function: activity, induced | PMID 12835205
- S484 phosphorylation: PHFMRTNsFAEDLDL | domain KCNQ_channel | function: activity, inhibited | note: reduction of currrent density | PMID 29410121
- T513 phosphorylation: LREHHRAtIKVIRRM | domain KCNQ_channel | function: activity, induced | PMID 12879210
- S577 phosphorylation: PSLFISVsEKSKDRG | domain KCNQ_channel | function: activity, induced | PMID 12879210
